# Bisantrene hydrochloride (USAN)
KEGG drug D03130

[Properties]
Formula: C22H22N8. 2HCl
Exact mass: 470.1501
Mol weight: 471.38

[Efficacy]
Antineoplastic

[Cross-references]
CAS: 71439-68-4
PubChem: 17397284
LigandBox: D03130
NIKKAJI: J410.885J
